MNXR123275: 1-acylglycerol-3-phosphate O-acyltransferase

Reaction: a 2,3,4-saturated 2-lysophosphatidate (MNXM226) + a 2,3,4-saturated fatty acyl-[acp] (MNXM739117) = a 2,3,4-saturated 1,2-diacyl-sn-glycerol 3-phosphate (MNXM729309) + a soluble [acyl-carrier protein] (MNXM740695)
Not balanced or not checked.
Compounds:
- a 2,3,4-saturated 2-lysophosphatidate (MNXM226; metacycM:Saturated-2-Lysophosphatidates), C7H12O7P*, charge -2, SMILES [*]CCCC(=O)OC[C@@H](O)COP(=O)([O-])[O-]
- a 2,3,4-saturated fatty acyl-[acp] (MNXM739117; metacycM:Saturated-Fatty-Acyl-ACPs), C18H30N3O9PS*3, charge -1, SMILES [*]CCCC(=O)SCCNC(=O)CCNC(=O)[C@H](O)C(C)(C)COP(=O)([O-])OC[C@H](N[*])C([*])=O
- a 2,3,4-saturated 1,2-diacyl-sn-glycerol 3-phosphate (MNXM729309; metacycM:2-3-4-Saturated-L-Phosphatidates), C11H17O8P*2, charge -2, SMILES [*]CCCC(=O)OC[C@H](COP(=O)([O-])[O-])OC(=O)CCC[*]
- a soluble [acyl-carrier protein] (MNXM740695; metacycM:ACP), C14H25N3O8PS*2, charge -1, SMILES [*]N[C@@H](COP(=O)([O-])OCC(C)(C)[C@@H](O)C(=O)NCCC(=O)NCCS)C([*])=O
EC numbers: 2.3.1.51 (1-acylglycerol-3-phosphate O-acyltransferase)

The same reaction in each source database:
- MetaCyc RXN0-5514 (1-acylglycerol-3-phosphate O-acyltransferase): a 2,3,4-saturated fatty acyl-[acp] + a 2,3,4-saturated 2-lysophosphatidate => a 2,3,4-saturated 1,2-diacyl-sn-glycerol 3-phosphate + a soluble [acyl-carrier protein]
